# Ferricytochrome c2
KEGG compound C00997

Reactions
- Oxygen + 4 Ferrocytochrome c2 <=> 4 Ferricytochrome c2 + 2 H2O (R00082, EC 7.1.1.9, 1.7.2.1)
- NADPH + 2 Ferricytochrome c2 <=> NADP+ + 2 Ferrocytochrome c2 + H+ (R00108, EC 1.6.2.5)
- Nitric oxide + H2O + Ferricytochrome c2 <=> Nitrite + Ferrocytochrome c2 + H+ (R00784, EC 1.7.2.1)
- Dimethyl sulfide + 2 Ferricytochrome c2 + H2O <=> Dimethyl sulfoxide + 2 Ferrocytochrome c2 + 2 H+ (R09500, EC 1.8.2.4)

Cross-references
- CAS: 9035-43-2
- PubChem: 4243
- ChEBI: 16448
